MNXR137413: ceramide-1 (C26) endoplasmic reticular transport

Reaction: N-hexacosanoylsphinganine [side 1] = N-hexacosanoylsphinganine [side 2]
Mass and charge balanced. Transport between compartments.

The same reaction in each source database:
- ModelSEED rxn13236 (ceramide-1 (C26) endoplasmic reticular transport; CER1_26ter; ceramide-1 (C26) transport): Ceramide-1 Sphinganine:n-C26:0) [inside] = Ceramide-1 Sphinganine:n-C26:0) [outside]
